A KEGG ortholog group

Functional classification:
* KEGG Orthology (KO) > Not Included in Pathway or Brite > Unclassified: metabolism > Enzymes with EC numbers
* Enzymes > 4. Lyases > 4.99  Other lyases > 4.99.1  Sole sub-subclass for lyases that do not belong in the other subclasses > 4.99.1.2  this ortholog

The ortholog described above: alkylmercury lyase
KEGG ortholog K00221
EC: 4.99.1.2

Cross-references:
* GO: 0018836
